D-Aspartate (cpd00320) in ModelSEED biochemistry

formula C4H6NO4, charge -1, mass 132.0; SMILES [NH3+][C@H](CC(=O)[O-])C(=O)[O-]; InChIKey CKLJMWTZIZZHCS-UWTATZPHSA-M

Synonyms: (2R)-2-ammoniobutanedioate; (2R)-2-ammoniosuccinate; D-Aspartic acid; D-aspartate(1-); D-aspartic acid; D-aspartic acid monoanion; hydrogen D-aspartate

KEGG C00402; MetaCyc CPD-302; ChEBI 29990; BiGG asp__D

Formed in:
- L-Aspartate <=> D-Aspartate (rxn00348, EC 5.1.1.13)
- H2O + H+ + N-Acyl-D-aspartate <=> Carboxylic acid + D-Aspartate (rxn01569, EC 3.5.1.83)
- H2O [inside] + ATP [inside] + D-Aspartate [outside] => ADP [inside] + Phosphate [inside] + H+ [inside] + D-Aspartate [inside] (rxn05178)
- D-Aspartate [outside] <=> D-Aspartate [inside] (rxn12404)
- H+ [outside] + D-Aspartate [outside] <=> H+ [inside] + D-Aspartate [inside] (rxn12530)
- H2O + H+ + N-ACYL-D-ASPARTATE <=> D-Aspartate + Carboxylates (rxn18173, EC 3.5.1.83)
- H2O + D-aspartyl-tRNA-Asp <=> D-Aspartate + ASP-tRNAs (rxn44161)
- H2O + H+ + an N-acyl-D-aspartate <=> D-Aspartate + a carboxylate (rxn49198)
- H2O + D-aspartyl-tRNA-Asp <=> H+ + D-Aspartate + tRNA(Asp) (rxn56786)
Consumed in:
- H2O + O2 + D-Aspartate => NH3 + H2O2 + Oxaloacetate (rxn00263, EC 1.4.3.1, 1.4.3.15)
- D-Aspartate + 4-Hydroxy-2-oxoglutarate <=> Oxaloacetate + 4-Hydroxy-L-glutamate (rxn03426, EC 2.6.1.21)
- D-Aspartate + N-acetylmuramoyl-(N-acetyl-D-glucosamine)-L-alanyl-D-glutamyl-L-lysyl-D-alanyl-D-alanine-diphosphoundecaprenol <=> L-Alanine + Bactoprenyl diphosphate + PG (rxn11312)
- ATP + D-Aspartate + [beta-GlcNAc-(1->4)-Mur2Ac(oyl-L-Ala-gamma-D-Glu-L-Lys-D-Ala-D-Ala)]n <=> ADP + Phosphate + H+ + [beta-GlcNAc-(1->4)-Mur2Ac(oyl-L-Ala-gamma-D-Glu-6-N-(beta-D-Asp)-L-Lys-D-Ala-D-Ala)]n (rxn16433, EC 6.3.1.12)
- ATP + D-Aspartate + GlcNAc-(1->4)-MurNAc(oyl-L-Ala-gamma-D-Glu-L-Lys-D-Ala-D-Ala)-diphosphoundecaprenol <=> ADP + Phosphate + H+ + N-acetylmuramoyl-L-alanyl-D-glutamyl-N-(beta-D-asparatyl)-L-lysyl-D-alanyl-D-alanine-diphosphoundecaprenyl-N-acetylglucosamine (rxn19002, EC 6.3.1.12)
- ATP + D-Aspartate + GlcNAc-(1->4)-MurNAc(oyl-L-Ala-gamma-D-iGln-L-Lys-D-Ala-D-Ala)-diphosphoundecaprenol <=> ADP + Phosphate + H+ + N-acetylmuramoyl-L-alanyl-D-isoglutaminyl-N-(beta-D-asparatyl)-L-lysyl-D-alanyl-D-alanine-diphosphoundecaprenyl-N-acetylglucosamine (rxn21653, EC 6.3.1.12)
- ATP + D-Aspartate + GlcNAc-(1->4)-MurNAc(oyl-L-Ala-gamma-D-iGln-L-Lys-D-Ala)-diphosphoundecaprenol <=> ADP + Phosphate + H+ + N-acetylmuramoyl-L-alanyl-D-isoglutaminyl-N-(beta-D-asparatyl)-L-lysyl-D-alanine-diphosphoundecaprenyl-N-acetylglucosamine (rxn21655, EC 6.3.1.12)
- D-Aspartate + D-4-Hydroxy-2-oxoglutarate <=> Oxaloacetate + L-erythro-4-Hydroxyglutamate (rxn39478)